Zur regulon
Thermotoga neapolitana DSM 4359, RegPrecise 3

Biological process: Zinc homeostasis
Effector: Zinc ion, (Zn2+)
Regulator family: FUR
Regulator locus tag: CTN_0567
Regulog: Zur - Thermotogales
Regulator type: Transcription factor
Regulation mode: repressor
Size: 6 genes in 1 operons
Method: comparative genomics reconstruction; positions are relative to the first gene's start codon

Regulated operons:
Operon zur-znuA-znuC-znuB-znuR-znuS
  Site: TTGCAAATGCTTTGCATTTGCAG at -31 (score 7)
  zur (CTN_0567): Zinc uptake transcriptional regulator, Fur family
  znuA (CTN_0566): Zinc uptake ABC transport system, zinc-binding protein
  znuC (CTN_0565): Zinc uptake ABC transport system, ATP-binding protein
  znuB (CTN_0564): Zinc uptake ABC transport system, permease protein
  znuR (CTN_0563): predicted zinc uptake two-component system response regulator, OmpR family
  znuS (CTN_0562): predicted zinc uptake two-component system histidine kinase
